MNXR183506: reaction in the MetaNetX namespace

Reaction: S-adenosyl-L-homocysteine (MNXM1102167) + 3-[(2-aminoethyl)sulfanyl]-6-ethyl-7-oxo-1-azabicyclo[3.2.0]heptane-2-carboxylic acid (MNXM147061) + H(+) (MNXM1) = S-adenosyl-L-methionine (MNXM1363767) + 3-[(2-aminoethyl)sulfanyl]-6-methyl-7-oxo-1-azabicyclo[3.2.0]heptane-2-carboxylic acid (MNXM147443)
Mass and charge balanced.
Compounds:
- S-adenosyl-L-homocysteine (MNXM1102167; chebi:57856), C14H20N6O5S, charge 0, SMILES NC1=NC=NC2=C1N=CN2[C@@H]1O[C@H](CSCC[C@H]([NH3+])C(=O)[O-])[C@@H](O)[C@H]1O
- 3-[(2-aminoethyl)sulfanyl]-6-ethyl-7-oxo-1-azabicyclo[3.2.0]heptane-2-carboxylic acid (MNXM147061; chebi:132289), C11H18N2O3S, charge 0, SMILES CCC1C(=O)N2C1CC(SCCN)C2C(=O)O
- H(+) (MNXM1; mnx:PROTON), H, charge 1, SMILES [H+]
- S-adenosyl-L-methionine (MNXM1363767; chebi:59789), C15H23N6O5S, charge 1, SMILES C[S+](CC[C@H]([NH3+])C(=O)[O-])C[C@H]1O[C@@H](N2C=NC3=C2N=CN=C3N)[C@H](O)[C@@H]1O
- 3-[(2-aminoethyl)sulfanyl]-6-methyl-7-oxo-1-azabicyclo[3.2.0]heptane-2-carboxylic acid (MNXM147443; chebi:132290), C10H16N2O3S, charge 0, SMILES CC1C(=O)N2C1CC(SCCN)C2C(=O)O

The same reaction in each source database:
- ModelSEED rxn40469: S-Adenosyl-L-methionine + C20818 = S-Adenosyl-homocysteine + H+ + C20819
